Pathway figure: Influence of ICA on the apoptotic process
Paper: Icariin Against Neurodegeneration: A Focus in Cell Death Pathways. Vinícius Rodrigues-Soares, et al. Int J Mol Sci. 2026 Mar;27(5). PMC12984914, F4
Automatic matches of the figure's words to Homo sapiens gene names (unchecked): FADD, BAX, BID, GSK3B

Caption: The influence of ICA on the apoptotic process. The extrinsic pathway is initiated by death receptors located on the plasma membrane. These receptors activate caspase-8, which subsequently activates caspase-3, culminating in apoptosis. In the intrinsic pathway, internal stimuli induce the oligomerization of BAX and BAK, which can be inhibited by ICA, and the Mitochondrial Outer Membrane Permeabilization (MOMP), which is inhibited by ICA’s influence over the PI3K/Akt/GSK-3β pathway. This oligomerization results in the release of cytochrome c into the cytosol, promoting apoptosome formation and the cleavage of caspase-9, which subsequently activates caspase-3 to execute apoptosis. Due to ICA’s inhibition of the oligomerization of BAX/BAK, the activation of caspases 9 and 3 is also inhibited, preventing apoptosis. The extrinsic pathway may also activate the intrinsic pathway through the cleavage of the Bid protein, generating a truncated form of this protein that triggers MOMP. Furthermore, ICA may regulate the BAX/Bcl ratio, activate the p-ERK pathway, and inhibit p-p38, thereby promoting cell survival
